MNXR122287: acyl-lipid (n+3)-(Z)-desaturase (ferredoxin)

Reaction: 1-18:1-2-16:0-digalactosyldiacylglycerol (MNXM13871) + 2 a reduced ferredoxin [iron-sulfur] cluster (MNXM169) + 2 H(+) (MNXM1) + O2 (MNXM735438) = 2 an oxidized ferredoxin [iron-sulfur] cluster (MNXM178) + 1-18:2-2-16:0-digalactosyldiacylglycerol (MNXM9562) + 2 H2O (WATER)
Mass and charge balanced.
Compounds:
- 1-18:1-2-16:0-digalactosyldiacylglycerol (MNXM13871; metacycM:CPD-8160), C49H90O15, charge 0, SMILES CCCCCCCC/C=C\CCCCCCCC(=O)OC[C@H](CO[C@@H]1O[C@H](CO[C@@H]2O[C@H](CO)[C@H](O)[C@H](O)[C@H]2O)[C@H](O)[C@H](O)[C@H]1O)OC(=O)CCCCCCCCCCCCCCC
- a reduced ferredoxin [iron-sulfur] cluster (MNXM169; metacycM:Reduced-ferredoxins), Fe2S2*8, charge 1, SMILES [*][*][Fe+2]1([*][*])[S-2][Fe+3]([*][*])([*][*])[S-2]1
- H(+) (MNXM1; mnx:PROTON), H, charge 1, SMILES [H+]
- O2 (MNXM735438; chebi:15379), O2, charge 0, SMILES O=O
- an oxidized ferredoxin [iron-sulfur] cluster (MNXM178; metacycM:Oxidized-ferredoxins), Fe2S2*8, charge 2, SMILES [*][*][Fe+3]1([*][*])[S-2][Fe+3]([*][*])([*][*])[S-2]1
- 1-18:2-2-16:0-digalactosyldiacylglycerol (MNXM9562; metacycM:CPD-8161), C49H88O15, charge 0, SMILES CCCCC/C=C\C/C=C\CCCCCCCC(=O)OC[C@H](CO[C@@H]1O[C@H](CO[C@@H]2O[C@H](CO)[C@H](O)[C@H](O)[C@H]2O)[C@H](O)[C@H](O)[C@H]1O)OC(=O)CCCCCCCCCCCCCCC
- H2O (WATER; mnx:WATER), H2O, charge 0, SMILES [H]O[H]
EC numbers: 1.14.19.23 (acyl-lipid (n+3)-(Z)-desaturase (ferredoxin))

The same reaction in each source database:
- MetaCyc RXN-8363: 1-18:1-2-16:0-digalactosyldiacylglycerol + dioxygen + 2 a reduced ferredoxin [iron-sulfur] cluster + 2 H+ => 1-18:2-2-16:0-digalactosyldiacylglycerol + 2 H2O + 2 an oxidized ferredoxin [iron-sulfur] cluster
